MNXR150944: nephthenol synthase

Reaction: diphosphate (MNXM11) + (R)-nephthenol (MNXM728788) = (2E,6E,10E)-geranylgeranyl diphosphate (MNXM728266) + H2O (WATER)
Mass and charge balanced.
Compounds:
- diphosphate (MNXM11; chebi:33019), HO7P2, charge -3, SMILES [H]OP(=O)([O-])OP(=O)([O-])[O-]
- (R)-nephthenol (MNXM728788; metacycM:CPD-16929), C20H34O, charge 0, SMILES C/C1=C/CC/C(C)=C/C[C@H](C(C)(C)O)CC/C(C)=C\CC1
- (2E,6E,10E)-geranylgeranyl diphosphate (MNXM728266; chebi:58756), C20H33O7P2, charge -3, SMILES CC(C)=CCC/C(C)=C/CC/C(C)=C/CC/C(C)=C/COP(=O)([O-])OP(=O)([O-])[O-]
- H2O (WATER; mnx:WATER), H2O, charge 0, SMILES [H]O[H]
EC numbers: 4.2.3.149 (nephthenol synthase)

The same reaction in each source database:
- MetaCyc RXN-15706: geranylgeranyl diphosphate + H2O => (R)-nephthenol + diphosphate
- ModelSEED rxn43862: H2O + Geranylgeranyl diphosphate = PPi + H+ + (R)-nephthenol
